EC 4.1.1.19: arginine decarboxylase (BRENDA) (part 6 of 6)
Reaction: L-arginine = agmatine + CO2

Gong, X.; Zhang, J.; Hu, J.; Wang, W.; Wu, H.; Zhang, Q.; Liu, J.H. FcWRKY70, a WRKY protein of Fortunella crassifolia, functions in drought tolerance and modulates putrescine synthesis by regulating arginine decarboxylase gene (2015), Plant Cell Environ., 38, 2248-2262 .
Organisms: Citrus japonica, Citrus limon, Nicotiana nudicaulis
Function: metabolism (FcWRKY70 functions in drought tolerance by, at least partly, promoting production of putrescine via regulating ADC expression) [Citrus limon, Citrus japonica, Nicotiana nudicaulis]; physiological function (FcWRKY70, a WRKY protein of Fortunella crassifolia, functions in drought tolerance and modulates putrescine synthesis by regulating arginine decarboxylase gene. FcWRKY70, a WRKY protein of Fortunella crassifolia, functions in drought tolerance and modulates putrescine synthesis by regulating arginine decarboxylase gene) [Citrus limon, Citrus japonica, Nicotiana nudicaulis]
Expression: up-regulated (FcWRKY70, a WRKY protein of Fortunella crassifolia, functions in drought tolerance and modulates putrescine synthesis by regulating arginine decarboxylase gene, the promoter region of FcADC contains two W-box elements, which interacts with FcWRKY70) [Citrus japonica]; up-regulated (FcWRKY70, a WRKY protein of Fortunella crassifolia, functions in drought tolerance and modulates putrescine synthesis by regulating arginine decarboxylase gene. Overexpression of FcWRKY70 in Citrus lemon confers enhances tolerance to dehydration and drought stresses. Transgenic lemon exhibits higher expression levels of ADC and accumulats larger amount of putrescine in comparison with the wild-type) [Citrus limon]; up-regulated (FcWRKY70, a WRKY protein of Fortunella crassifolia, functions in drought tolerance and modulates putrescine synthesis by regulating arginine decarboxylase gene. Overexpression of FcWRKY70 in Nicotiana nudicaulis confers enhanced tolerance to dehydration and drought stresses. Transgenic lemon exhibits higher expression levels of ADC and accumulats larger amount of putrescine in comparison with the wild-type) [Nicotiana nudicaulis]
Names used: ADC [Citrus limon, Nicotiana nudicaulis]

Tassoni, A.; Awad, N.; Griffiths, G. Effect of ornithine decarboxylase and norspermidine in modulating cell division in the green alga Chlamydomonas reinhardtii (2018), Plant Physiol. Biochem., 123, 125-131 .
Organisms: Chlamydomonas reinhardtii, Chlamydomonas reinhardtii CC-125
Protein: and CC-406 cell-wall mutant [Chlamydomonas reinhardtii, Chlamydomonas reinhardtii CC-125]
Natural substrates and products: L-arginine -> agmatine + CO2 [Chlamydomonas reinhardtii, Chlamydomonas reinhardtii CC-125]
Cofactors: pyridoxal 5'-phosphate [Chlamydomonas reinhardtii]
Inhibitors (-): alpha-difluoromethylarginine (DFMA, a suicide inhibitor, at 5 mM for 72 h, it inhibits ADC activity. DFMA, inhibits ADC activity in both supernatant and pellet fractions (43% and 26% respectively)) [Chlamydomonas reinhardtii]; alpha-difluoromethylornithine, DFMO, a suicide inhibitor, does not inhibit ADC activity [Chlamydomonas reinhardtii]
Function: evolution (ODC is the major route to polyamine formation in the Chlamydomonas CC-406 cell-wall mutant, in contrast to the preferential ADC route reported for Chlorella vulgaris, suggesting that significant species differences exist in biosynthetic pathways which modulate endogenous polyamine levels in green algae) [Chlamydomonas reinhardtii]; metabolism (putrescine is the major polyamine in both free (88%) and membrane-bound fractions (93%) in Chlamydomonas reinhardtii, while norspermidine is the next most abundant in these fractions accounting for 11% and 6%, respectively. Low levels of diaminopropane, spermidine and spermine are also observed although no cadaverine or norspermine are detected. Ornithine decarboxylase (ODC, EC 4.1.1.17) activity is almost five times higher than arginine decarboxylase (ADC) and is the major route of putrescine synthesis) [Chlamydomonas reinhardtii]
Localisation: the enzyme is found in the soluble and the pellet fractions [Chlamydomonas reinhardtii]
pH optimum: 8.5 (assay at) [Chlamydomonas reinhardtii]
Names used: ADC [Chlamydomonas reinhardtii]

Paulson, N.B.; Gilbertsen, A.J.; Dalluge, J.J.; Welchlin, C.W.; Hughes, J.; Han, W.; Blackwell, T.S.; Laguna, T.A.; Williams, B.J. The arginine decarboxylase pathways of host and pathogen interact to impact inflammatory pathways in the lung (2014), PLoS ONE, 9, e111441 .
Organisms: Homo sapiens, Mus musculus, Pseudomonas aeruginosa, Pseudomonas aeruginosa ATCC 15692 / DSM 22644 / CIP 104116 / JCM 14847 / LMG 12228 / 1C / PRS 101 / PAO1
Protein: speA (Q9HUX1) [Pseudomonas aeruginosa, Pseudomonas aeruginosa ATCC 15692 / DSM 22644 / CIP 104116 / JCM 14847 / LMG 12228 / 1C / PRS 101 / PAO1]
Natural substrates and products: L-arginine -> agmatine + CO2 [Mus musculus, Homo sapiens, Pseudomonas aeruginosa, Pseudomonas aeruginosa ATCC 15692 / DSM 22644 / CIP 104116 / JCM 14847 / LMG 12228 / 1C / PRS 101 / PAO1]
Cofactors: pyridoxal 5'-phosphate [Mus musculus, Homo sapiens, Pseudomonas aeruginosa]
Function: metabolism (agmatine is synthesized by the arginine decarboxylase pathway, but is essentially undetectable if the aguBA operon is left intact) [Mus musculus, Homo sapiens]; physiological function (in bacteria agmatine serves as a precursor to polyamine synthesis and enhances biofilm development in some strains of the respiratory pathogen Pseudomonas aeruginosa. Agmatine is at the center of a competing metabolism in the human lung during airways infections and is influenced by the metabolic phenotypes of the infecting pathogens, e.g. Pseudomonas aeruginosa. The agu2ABCA' operon in Pseudomonas aeruginosa has a mechanism to detect extracellular agmatine and react by augmenting its biofilm. Pseudomonas aeruginosa encounters agmatine in lung infections, and this triggers planktonic pseudomonads to form a biofilm) [Pseudomonas aeruginosa]; physiological function (in humans, enzyme-produced agmatine is a neurotransmitter with affinities towards alpha2-adrenoreceptors, serotonin receptors, and may inhibit nitric oxide synthase. Agmatine exposure to inflammatory cells and in mice demonstrate its role as a direct immune activator with effects on TNF-alpha production, likely through NF-kappaB activation) [Mus musculus]; physiological function (in humans, enzyme-produced agmatine is a neurotransmitter with affinities towards alpha2-adrenoreceptors, serotonin receptors, and may inhibit nitric oxide synthase. Agmatine is at the center of a competing metabolism in the human lung during airways infections and is influenced by the metabolic phenotypes of the infecting pathogens, e.g. Pseudomonas aeruginosa) [Homo sapiens]
Expression: up-regulated (arginine decarboxylase has been shown to be upregulated from the macrophage-like cell line RAW-264.7 in response to lipopolysaccharides and cytokines resulting in more intracellular agmatine. Bacterial agmatine secretion after infection with Pseudomonas aeruginosa is evident in changes in the inflammatory phenotype including increased total cell count) [Mus musculus]; up-regulated (enzyme activity and agmatine levels in human sputum peak during cystic fibrosis illness, decrease with treatment, and is positively correlated with inflammatory cytokines) [Homo sapiens]
Source tissue: BEAS-2B cell (bronchial cell line) [Homo sapiens]; lung (enzyme activity and agmatine levels in human sputum peak during cystic fibrosis illness, decrease with treatment, and is positively correlated with inflammatory cytokines) [Mus musculus]; lung (enzyme activity and agmatine levels in human sputum peak during cystic fibrosis illness, decrease with treatment, and is positively correlated with inflammatory cytokines. Bacterial pathways of agmatine metabolism are able to impact the agmatine levels within the lung during infection) [Homo sapiens]; RAW-264.7 cell [Mus musculus]
Names used: ADC [Mus musculus, Homo sapiens, Pseudomonas aeruginosa]; SpeA [Pseudomonas aeruginosa]

Burnat, M.; Li, B.; Kim, S.; Michael, A.; Flores, E. Homospermidine biosynthesis in the cyanobacterium Anabaena requires a deoxyhypusine synthase homologue and is essential for normal diazotrophic growth (2018), Mol. Microbiol., 109, 763-780 .
Organisms: Nostoc sp. PCC 7120 = FACHB-418
Protein: speA (Q8YRP3)
Natural substrates and products: L-arginine -> agmatine + CO2 (the enzyme is involved in synthesis of homospermidine)
Substrates and products: L-arginine -> agmatine + CO2
Function: malfunction (inactivation of the speA gene impairs diazotrophic growth); metabolism (the enzyme is involved in synthesis of homospermidine)
Source tissue: heterocyst (SpeA accumulates at higher levels in vegetative cells than in heterocysts); vegetative cell (SpeA accumulates at higher levels in vegetative cells than in heterocysts)
Names used: SpeA

Gupta, A.; Pandey, R.; Sinha, R.; Chowdhary, A.; Pal, R.; Rajam, M. Improvement of post-harvest fruit characteristics in tomato by fruit-specific over-expression of oat arginine decarboxylase gene (2019), Plant Growth Regul., 88, 61-71.
Organisms: Avena sativa
Protein: SPE1 (P22220)
Application: food industry (over-expression of arginine decarboxylase gene in tomato fruits to accumulate polyamines. The transgenic fruits contain elevated levels of putrescine, spermidine and spermine in comparison to the fruits from untransformed plants. The transgenic fruits displayed a better shelf-life due to decrease in ethylene levels and respiratory activity and also exhibit improved key processing features along with the elevated levels of lycopene and vitamin C)